Pim2 (MGI:MGI:97587)
Organism: Mus musculus
Type: Gene Ontology causal activity model

Annotated activities:
- Pim2 acts causally upstream of or within negative regulation of apoptotic process [direct assay: PMID 12869584]
- Pim2 acts causally upstream of or within apoptotic mitochondrial changes [direct assay: PMID 12869584]
- Pim2 acts causally upstream of or within negative regulation of apoptotic process (occurs in chondrocyte) [mutant phenotype: PMID 17476689]
- Pim2 acts causally upstream of or within positive regulation of macroautophagy (occurs in chondrocyte) [mutant phenotype: PMID 17476689]
- Pim2 acts causally upstream of or within negative regulation of protein binding (occurs in chondrocyte) [mutant phenotype: PMID 17476689]
- Pim2 has protein binding; input Socs1 [physical interaction: PMID 11854514]
- Pim2 has protein kinase activity [direct assay: PMID 11854514]
- Pim2 has protein serine/threonine kinase activity [direct assay: PMID 12869584]